23S ribosomal RNA
KEGG ortholog K01980
Symbol: 23SrRNA, rrl

[Pathways]
Ribosome (map03010)

[Functional classification]
KEGG Orthology (KO) > Brite Hierarchies > Protein families: genetic information processing > Ribosome
KEGG Orthology (KO) > Brite Hierarchies > RNA family > Non-coding RNAs
Ribosome > Ribosomal RNAs > Prokaryotes
Non-coding RNAs > Ribosomal RNA > Large subunit rRNA

[Genes in model organisms]
Escherichia coli K-12 MG1655: rrlH, rrlG, rrlD, rrlC, rrlA, rrlB, rrlE
Bacillus subtilis subsp. subtilis 168: rrnW-23S, rrnE-23S, rrnI-23S, rrnD-23S, rrnO-23S, rrnB-23S, rrnG-23S, rrnH-23S, rrnA-23S, rrnJ-23S
Mycobacterium tuberculosis H37Rv: rrl
Pseudomonas aeruginosa PAO1: PA0668.4, PA4280.2, PA4690.2, PA5369.2
Synechocystis sp. PCC 6803: rrn23Sa, rrn23Sb
